Organism: Homo sapiens
Category: Metabolite Pathway / Drug Action

Summary:
This pathway illustrates the procainamide targets involved in antiarrhythmic therapy. Contractile activity of cardiac myocytes is elicited via action potentials mediated by a number of ion channel proteins. During rest, or diastole, cells maintain a negative membrane potential; i.e. the inside the cell is negatively charged relative to the cells’ extracellular environment. Membrane ion pumps, such as the sodium-potassium ATPase and sodium-calcium exchanger (NCX), maintain low intracellular sodium (5 mM) and calcium (100 nM) concentrations and high intracellular potassium (140 mM) concentrations. Conversely, extracellular concentrations of sodium (140 mM) and calcium (1.8 mM) are relatively high and extracellular potassium concentrations are low (5 mM). At rest, the cardiac cell membrane is impermeable to sodium and calcium ions, but is permeable to potassium ions via inward rectifier potassium channels (I-K1), which allow an outward flow of potassium ions down their concentration gradient. The positive outflow of potassium ions aids in maintaining the negative intracellular electric potential. When cells reach a critical threshold potential, voltage-gated sodium channels (I-Na) open and the rapid influx of positive sodium ions into the cell occurs as the ions travel down their electrochemical gradient. This is known as the rapid depolarization or upstroke phase of the cardiac action potential. Sodium channels then close and rapidly activated potassium channels such as the voltage-gated transient outward delayed rectifying potassium channel (I-Kto) and the voltage-gated ultra rapid delayed rectifying potassium channel (I-Kur) open. These events make up the early repolarization phase during which potassium ions flow out of the cell and sodium ions are continually pumped out. During the next phase, known as the plateau phase, calcium L-type channels (I-CaL) open and the resulting influx of calcium ions roughly balances the outward flow of potassium channels. During the final repolarization phase, the voltage-gated rapid (I-Kr) and slow (I-Ks) delayed rectifying potassium channels open increasing the outflow of potassium ions and repolarizing the cell. The extra sodium and calcium ions that entered the cell during the action potential are extruded via sodium-potassium ATPases and NCX and intra- and extracellular ion concentrations are restored. In specialized pacemaker cells, gradual depolarization to threshold occurs via funny channels (I-f). Procainamide, an analogue of the local anesthetic procaine, is a Class 1A antiarrhythmic drug. It has similar effects to quinidine, but lacks the antimuscarinic and antiadrenergic effects of quinidine. Like other Class 1A drugs, procainamide blocks open sodium channels leading to an increased threshold of excitability. Voltage-gated sodium channels (I-Na) are responsible for the rapid depolarization seen during cardiac contractile cell action potentials. I-Na block results in delayed excitability of the cells. Procainamide also prolongs action potential duration, likely by slowing the final repolarization phase via potassium channel blocking. This drug may be administered intravenously to treat supraventricular and ventricular arrhythmias. It is better tolerated intravenously than quinidine. Oral administration is poorly tolerated long term.

Proteins:
Sodium/potassium-transporting ATPase subunit alpha-3 (ATP1A3, P13637); Ryanodine receptor 2 (RYR2, Q92736); ATP-binding cassette sub-family C member 8 (ABCC8, Q09428); Sodium channel protein type 5 subunit alpha (SCN5A, Q14524); ATPase, (Na+)/K+ transporting, beta 4 polypeptide (B7ZKV8); Sodium/potassium-transporting ATPase subunit gamma (FXYD2, P54710); Beta-1-syntrophin (SNTB1, Q13884); Troponin; ATP-binding cassette sub-family C member 9 (ABCC9, O60706); Sodium/potassium-transporting ATPase subunit beta-3 (ATP1B3, P54709); Potassium voltage-gated channel subfamily A member 5 (KCNA5, P22460); Disks large homolog 1 (DLG1, Q12959); Sarcoplasmic/endoplasmic reticulum calcium ATPase 2 (ATP2A2, P16615); Sodium/calcium exchanger 1 (SLC8A1, P32418); Inward rectifier potassium channel 2 (KCNJ2, P63252); Muscarinic acetylcholine receptor M2 (CHRM2, P08172); cAMP-dependent protein kinase catalytic subunit alpha (PRKACA, P17612); Sodium/potassium-transporting ATPase subunit beta-1 (ATP1B1, P05026); Sodium/potassium-transporting ATPase subunit beta-2 (ATP1B2, P14415); Voltage-dependent L-type calcium channel subunit alpha-1C (CACNA1C, Q13936); Potassium voltage-gated channel subfamily H member 2 (KCNH2, Q12809); Beta-2-syntrophin (SNTB2, Q13425); Alpha-1-syntrophin (SNTA1, Q13424); Potassium voltage-gated channel subfamily KQT member 1 (KCNQ1, P51787); Sodium/potassium-transporting ATPase subunit alpha-4 (ATP1A4, Q13733); Cardiac phospholamban (PLN, P26678); Potassium/sodium hyperpolarization-activated cyclic nucleotide-gated channel 4 (HCN4, Q9Y3Q4); Sodium/potassium-transporting ATPase subunit alpha-1 (ATP1A1, P05023); Voltage-dependent calcium channel subunit alpha-2/delta-2 (CACNA2D2, Q9NY47); Voltage-dependent T-type calcium channel subunit alpha-1G (CACNA1G, O43497); ATP-sensitive inward rectifier potassium channel 11 (KCNJ11, Q14654); Voltage-dependent T-type calcium channel subunit alpha-1H (CACNA1H, O95180); Voltage-dependent L-type calcium channel subunit beta-1 (CACNB1, Q02641); Beta-1 adrenergic receptor (ADRB1, P08588); cAMP-dependent protein kinase type I-alpha regulatory subunit (PRKAR1A, P10644); Potassium voltage-gated channel subfamily E member 1 (KCNE1, P15382); Kv channel-interacting protein 2 (KCNIP2, Q9NS61); Potassium voltage-gated channel subfamily E member 2 (KCNE2, Q9Y6J6); G protein-activated inward rectifier potassium channel 1 (KCNJ3, P48549); G protein-activated inward rectifier potassium channel 4 (KCNJ5, P48544); Inward rectifier potassium channel 4 (KCNJ4, P48050); Potassium voltage-gated channel subfamily D member 3 (KCND3, Q9UK17); Potassium channel subfamily K member 1 (KCNK1, O00180); Sodium/potassium-transporting ATPase subunit alpha-2 (ATP1A2, P50993); ATP-sensitive inward rectifier potassium channel 8 (KCNJ8, Q15842); Putative Dol-P-Glc:Glc(2)Man(9)GlcNAc(2)-PP-Dol alpha-1,2-glucosyltransferase (ALG10B, Q5I7T1); Tropomyosin beta chain (TPM2, P07951); Tropomyosin alpha-1 chain (TPM1, P09493)

Metabolites:
Adenosine diphosphate; Adenosine triphosphate; Calcium; Phosphate; Potassium; Procainamide; Sodium; Water

Steps:
1. Transport: 3 Sodium [Extracellular Space] + Calcium [Cytosol] => Calcium [Extracellular Space] + 3 Sodium [Cytosol]; transporter: Sodium/calcium exchanger 1 (SLC8A1)
2. Transport: Potassium [Cytosol] => Potassium [Extracellular Space]; transporter: Potassium channel subfamily K member 1 (KCNK1), ATP-sensitive inward rectifier potassium channel (IKATP) (KCNJ8, ABCC8, KCNJ11, ABCC9), Voltage-gated rapid delayed rectifying potassium channel (IKr) (KCNE2, KCNH2, ALG10B), Inward rectifier potassium channel (IK1) (KCNJ2, KCNJ4), Voltage-gated slow delayed rectifying potassium channel (IK5) (KCNQ1, KCNE1), Voltage-gated ultra rapid delayed rectifying potassium channel (DLG1, KCNA5), Voltage-gated rapidly activating transient outward delayed rectifying potassium channel (IKto) (KCNIP2, KCND3), Acetylcholine-activated potassium channel (IKACh) (KCNJ5, KCNJ3)
3. Transport: Sodium [Extracellular Space] + Potassium [Cytosol] => Sodium [Cytosol] + Potassium [Extracellular Space]; transporter: Potassium/sodium hyperpolarization-activated cyclic nucleotide-gated channel 4 (HCN4)
4. Transport: 3 Sodium [Cytosol] + 2 Potassium [Extracellular Space] => 3 Sodium [Extracellular Space] + 2 Potassium [Cytosol]; transporter: Sodium/potassium ATPase (ATP1B2, ATP1A1, ATP1B1, FXYD2, ATP1A4, ATP1A2, ATP1B3, ATP1A3)
5. Transport: Sodium [Extracellular Space] => Sodium [Cytosol]; transporter: Voltage-gated sodium channel (INa) (SCN5A, SNTB1, SNTB2, SNTA1)
6. Transport: Calcium [Extracellular Space] => Calcium [Cytosol]; transporter: Voltage-gated T-type calcium channel (ICaT) (CACNA1G, CACNA1H), Voltage-depenent L-type calcium channel (CACNA2D2, CACNB1, CACNA1C)
7. Transport: Calcium [Cytosol] => Calcium [sarcoplasmic reticulum]; transporter: Ryanodine receptor 2 (RYR2)
8. Adenosine triphosphate [Cardiomyocyte, Cytosol] + Water [Cardiomyocyte, Cytosol] + Calcium [Cardiomyocyte, Cytosol] => Adenosine diphosphate [Cardiomyocyte, Cytosol] + Phosphate [Cardiomyocyte, Cytosol] + Calcium [Cardiomyocyte, sarcoplasmic reticulum]; catalysed by Sarcoplasmic/endoplasmic reticulum calcium ATPase 2 (ATP2A2) in sarcoplasmic reticulum; EC 3.6.3.8
9. Troponin + Calcium => Calcium_Troponin; in Cytoplasm

Regulation:
Activation (+): cAMP-dependent protein kinase catalytic subunit alpha (PRKACA) [Cytosol]; cAMP-dependent protein kinase type I-alpha regulatory subunit (PRKAR1A) [Cytosol]; G-protein signalling cascade; Beta-1 adrenergic receptor (ADRB1) [Cell Membrane]
Activation (+): cAMP-dependent protein kinase catalytic subunit alpha (PRKACA) [Cytosol]; cAMP-dependent protein kinase catalytic subunit alpha activates Voltage-depenent L-type calcium channel; Voltage-depenent L-type calcium channel (CACNA2D2, CACNA1C, CACNB1) [Cell Membrane]
Activation (+): cAMP-dependent protein kinase catalytic subunit alpha (PRKACA) [Cytosol]; cAMP-dependent protein kinase catalytic subunit alpha activates Ryanodine receptor 2; Ryanodine receptor 2 (RYR2) [sarcoplasmic reticulum]
Activation (+): Calcium [Cytosol]; Calcium activates Ryanodine receptor 2; Ryanodine receptor 2 (RYR2) [sarcoplasmic reticulum]
Activation (+): G-protein signalling cascade; Muscarinic acetylcholine receptor M2 (CHRM2) [Cell Membrane]; Acetylcholine-activated potassium channel (IKACh) (KCNJ5, KCNJ3)
Inhibition (-): Cardiac phospholamban inhibits Sarcoplasmic/endoplasmic reticulum calcium ATPase 2; Sarcoplasmic/endoplasmic reticulum calcium ATPase 2 (ATP2A2); Cardiac phospholamban (PLN) [sarcoplasmic reticulum]
Inhibition (-): Procainamide inhibition of Voltage-depenent L-type calcium channel; Procainamide [Cell Membrane]; Voltage-depenent L-type calcium channel (CACNA2D2, CACNB1, CACNA1C)
[Calcium:Troponin] activates (+) Tropomyosin (TPM1, TPM2)
Inhibition (-): Procainamide [Cell Membrane]; Procainamide inhibition of Inward rectifier potassium channel 2; Inward rectifier potassium channel (IK1) (KCNJ2, KCNJ4)
Inhibition (-): Procainamide [Cell Membrane]; Voltage-gated rapidly activating transient outward delayed rectifying potassium channel (IKto) (KCNIP2, KCND3); Procainamide inhibition of Voltage-gated rapidly activating transient outward delayed rectifying potassium channel (IKto)
Inhibition (-): Procainamide [Cell Membrane]; Voltage-gated slow delayed rectifying potassium channel (IK5) (KCNQ1, KCNE1); Procainamide inhibition of Voltage-gated slow delayed rectifying potassium channel (IK5)
Inhibition (-): Voltage-gated rapid delayed rectifying potassium channel (IKr) (KCNE2, KCNH2, ALG10B); Procainamide [Cell Membrane]; Procainamide inhibition of Voltage-gated rapid delayed rectifying potassium channel (IKr)
Inhibition (-): Procainamide [Cell Membrane]; Voltage-gated sodium channel (INa) (SCN5A, SNTB1, SNTB2, SNTA1); Procainamide inhibition of Voltage-gated sodium channel (INa)

Linked pathways:
Muscle Contraction via Tropomyosin; G-protein signalling cascade; Cardiac phospholamban inhibits Sarcoplasmic/endoplasmic reticulum calcium ATPase 2; cAMP-dependent protein kinase catalytic subunit alpha activates Voltage-depenent L-type calcium channel; cAMP-dependent protein kinase catalytic subunit alpha activates Ryanodine receptor 2; Calcium activates Ryanodine receptor 2; Procainamide inhibition of Inward rectifier potassium channel 2; Procainamide inhibition of Voltage-gated rapidly activating transient outward delayed rectifying potassium channel (IKto); Procainamide inhibition of Voltage-gated slow delayed rectifying potassium channel (IK5); Procainamide inhibition of Voltage-gated rapid delayed rectifying potassium channel (IKr); Procainamide inhibition of Voltage-gated sodium channel (INa); Procainamide inhibition of Voltage-depenent L-type calcium channel

References:
PMID 17139288, PMID 12148092, PMID 12163457, PMID 15761194, PMID 8016146, PMID 8034048, PMID 8051145, PMID 1316612, PMID 8392192, PMID 7959794, PMID 9880589, PMID 10766861

Pathway: Procainamide (Antiarrhythmic) Action Pathway (SMP0000324, PW000377)